Pathway figure: Biosynthetic pathway of hydroxyproline
Paper: Metabolic engineering strategy for synthetizing trans-4-hydroxy-l-proline in microorganisms. Zhenyu Zhang, et al. Microb Cell Fact. 2021;20:87. PMC8061225, Fig. 3
Possible Homo sapiens genes, matched automatically to the figure's text: TCF23, PROC, CISH
